One subsystem of Bordbar2011_TissueSpecific-Hepatocyte_MetabolicNetwork (BioModels MODEL1111070001), a genome-scale metabolic model of Homo sapiens: 1 reaction and 2 genes.

1. GTP cyclohydrolase I, EC 3.5.4.16
   GTP + H2O → 2-Amino-4-hydroxy-6-(erythro-1,2,3-trihydroxypropyl)dihydropteridine triphosphate + Formate + H+  (cytoplasm)
   Genes: NM_000161.2 or NM_001024024.1

Genes: NM_000161.2, NM_001024024.1

Subsystem: Tetrahydrobiopterin